Organism: Homo sapiens

Receptors in cell-cell communication lists:
1. IL2 (Interleukin-2): listed by HPMR (via LIANA); most lists have ligand and receptor the other way round
2. NPTN (Neuroplastin): listed by Cellinker (via LIANA)

Ligand: IL2RB
Protein name: Interleukin-2 receptor subunit beta